Causal activity model. Organism: Saccharomyces cerevisiae S288C.

1. protein-containing complex binding, enabled by IGO2 [direct assay: PMID 28100785]
   input: protein phosphatase type 2A complex [PMID 28100785]

Gene products: IGO2

Model: enabled by IGO2 Scer